A logical model


Species
- Interferon gamma: symbol IFNg; levels 0-1; fixed. Interferon gamma, external stimulus.  Type II interferons. Antiviral activity. Macrophage activator
- Interferon gamma receptor: symbol IFNgR; levels 0-1. Interferon gamma receptor.  Protein complex. Heterodimer receptor.
- Purinergic P2 receptor: symbol P2R; levels 0-1. Purinergic P2 receptor 4 and 7. (P2RX4 and P2RX7)  Receptor for ATP that acts as a ligand-gated ion channel. ATP-based intercellular communication is mediated by P2X4 and P2X7 receptors and is a feature of pro-inflammatory macrophages. In terms of functional significance, ATP signaling is required for efficient phagocytosis of pathogen-derived molecules and apoptotic cells.
- Granulocyte-macrophage colony-stimulating factor: symbol GMCSF; levels 0-1; fixed. Granulocyte-macrophage colony-stimulating factor, external stimulus  Stimulates the growth and differentiation of hematopoietic precursor cells from various lineages, including granulocytes, macrophages, eosinophils and erythrocytes.
- Granulocyte-macrophage colony-stimulating factor receptor subunit alpha: symbol CSF2RA; levels 0-1. Granulocyte-macrophage colony-stimulating factor receptor subunit alpha.  Receptor subunit alpha. The receptor consists of two subunits, a low affinity binding α-subunit and a β-subunit responsible for signal transduction.
- Interleukin 6: symbol IL6_e; levels 0-1; fixed. Interleukin-6, external stimuli.  It is a potent inducer of the acute phase response. Plays an essential role in the final differentiation of B-cells into Ig-secreting cells Involved in lymphocyte and monocyte differentiation
- Interleukin-6 receptor: symbol IL6R; levels 0-1. Interleukin-6 receptor.  Receptor with two subunits. Signal-transducing complex. The beta subunit is the one that connects the cascade down.
- Interleukin-1 beta: symbol IL1b_e; levels 0-1; fixed. Interleukin-1 beta, external stimulus  Control proinflammatory reactions in response to tissue injury by PAMPs or DAMPs. Induce the mRNA expression of different genes.
- Interleukine 1 beta receptor: symbol IL1R; levels 0-1. Interleukine 1 beta receptor.  Receptor for IL1A, IL1B and IL1RN. Mediates interleukin-1-dependent activation of NF-kappa-B, MAPK and other pathways.
- Lipopolysaccharide: symbol LPS; levels 0-1; fixed. Bacterial lipopolysaccharide, external stimulus.  The major structural component of the outer wall of Gram-negative bacteria, and a potent activator of macrophages [1].
- Toll-like receptor 4: symbol TLR4; levels 0-1. Toll-like receptor 4.  Cooperates with LY96 and CD14 to mediate the innate immune response to bacterial lipopolysaccharide (LPS) [2]. Acts via MYD88, TIRAP and TRAF6, leading to NF-kappa-B activation, cytokine secretion and the inflammatory response [2, 3, 4].
- Immune complexes: symbol IC; levels 0-1; fixed. Immune complexes, external stimulus  Molecules formed from the integral binding of an antibody to a soluble antigen [1].
- Fc receptor: symbol FCGR; levels 0-1. High affinity immunoglobulin gamma. Fc receptor for IgG (FcγRs).  Mediates both activatory and suppressive responses by transducing their ligand-binding signal through either an endogenous cytoplasmic ITAM or ITIM motif, respectively.
- Interleukin-4: symbol IL4; levels 0-1; fixed. Interleukin-4, external stimulus  Participates in at least several B-cell activation processes as well as of other cell types (PubMed:3016727). It also regulates the expression of the low affinity Fc receptor for IgE (CD23) on both lymphocytes and monocytes.
- Interleukin-4 receptor subunit alpha: symbol IL4RA; levels 0-1. Interleukin-4 receptor subunit alpha.  Receptor for both interleukin 4 and interleukin 13. Couples to the JAK1/2/3-STAT6 pathway. The IL4 response is involved in promoting Th2 differentiation. The IL4/IL13 responses are involved in regulating IgE production and, chemokine and mucus production at sites of allergic inflammation.
- Interleukin-13: symbol IL13; levels 0-1; fixed. Interleukin-13, external stimulus  Inhibits inflammatory cytokine production (PubMed:8096327). Synergizes with IL2 in regulating interferon-gamma synthesis (PubMed:8096327). May be critical in regulating inflammatory and immune responses (PubMed:8096327, PubMed:8097324). Positively regulates IL31RA expression in macrophages (By similarity)
- Interleukin-10: symbol IL10_e; levels 0-1; fixed. Interleukin-10, external stimulus  Regulatory cytokine with anti-inflammatory functions.
- Interleukin-10 receptor: symbol IL10R; levels 0-1. Interleukin-10 receptor.  Heterotetrameric protein complex that functions as a cell surface receptor for IL10.  Upon binding to its ligand, the alpha subunit binds first, before the beta subunit goes through a conformational change and can also bind to IL10.
- Prostaglandin E2: symbol PGE2_e; levels 0-1; fixed. Prostaglandin E2 (PGE2).  Prostaglandin E2 (PGE2) is a prostanoid fatty acid derivative of arachidonic acid whose synthesis can be blocked by corticosteroids or by nonsteroidal anti-inflammatory drugs (NSAIDs). It is produced by a wide variety of tissues and is elevated in many bodily fluids during inflammation [1].
- Prostaglandin E2 receptor EP4 subtype: symbol EP4R; levels 0-1. Prostaglandin E2 receptor EP4 subtype (PTGER4).  Receptor for prostaglandin E2 (PGE2). The activity of this receptor is mediated by G(s) proteins that stimulate adenylate cyclase.
- Signal transducer and activator of transcription 5: symbol STAT5; levels 0-1. Signal transducer and activator of transcription 5.  Part of the STAT family. There are two STAT5 proteins that are encoded for by separate genes. STATs 5A and 5B have both redundant and non-redundant functions that include the modulation of cell differentiation, lipid mobilization, lymphocyte development, and oncogenesis.
- Signal transducer and activator of transcription 1: symbol STAT1; levels 0-1. Signal transducer and activator of transcription 1.  Part of the STAT family. Mediates cellular responses to interferons (IFN type 1 and type 2)
- Interferon regulatory factor 5: symbol IRF5; levels 0-1. Interferon regulatory factor 5.  Transcription factor involved in the induction of interferons IFNA and INFB and inflammatory cytokines upon virus infection
- Interferon regulatory factor 3: symbol IRF3; levels 0-1. Interferon regulatory factor 3.  Key transcriptional regulator of type I interferon (IFN)-dependent immune responses
- Interferon beta: symbol IFNb; levels 0-1. Interferon beta.  Type I interferons. Antiviral response. Down-regulates T-cell activation. Decreases the expression of IL-12 and promotes the expression of anti-inflammatory cytokines like IL-27 by macrophages. (Baccala et al., 2005).
- Nuclear factor NF-kappa-B: symbol NFkB; levels 0-1. Nuclear factor NF-kappa-B.  Homo- or heterodimeric complex. Endpoint of a series of signal transduction events. DNA-binding transcription factor activity, RNA polymerase II-specific
- Transcription factor p65: symbol RelA; levels 0-1. Transcription factor p65.  Nuclear factor NF-kappa-B p65 subunit. The NF-kappa-B heterodimeric RelA-NFKB1 and RelA-REL complexes function as transcriptional activators.
- Interleukin-1 alpha: symbol IL1a; levels 0-1. Interleukin-1 alpha.  Produced by activated macrophages, IL-1 stimulates thymocyte proliferation by inducing IL-2 release, B-cell maturation and proliferation, and fibroblast growth factor activity.
- Interferon alpha: symbol IFNa; levels 0-1. Interferon alpha.  Produced by macrophages, IFN-alpha have antiviral activities.
- Inducible nitric oxide synthase: symbol iNOS; levels 0-1. Nitric oxide synthase, inducible  Produces nitric oxide (NO) which is a messenger molecule with diverse functions throughout the body (PubMed:7531687, PubMed:7544004). In macrophages, NO mediates tumoricidal and bactericidal actions.
- Interleukin-1 beta: symbol IL1b; levels 0-1. Interleukin-1 beta.  Control proinflammatory reactions in response to tissue injury by PAMPs or DAMPs. Induce the mRNA expression of different genes
- Tumor necrosis factor alpha: symbol TNFa; levels 0-1. Tumor necrosis factor alpha.  It is mainly secreted by macrophages and can induce cell death of certain tumor cell lines.
- Interleukin-12: symbol IL12; levels 0-1. Interleukin-12.  The alpha subunit heterodimerizes with IL12B to form the IL-12 cytokine. Cytokine that can act as a growth factor for activated T and NK cells.
- C-C motif chemokine 4: symbol CCL4; levels 0-1. C-C motif chemokine 4 / Macrophage inflammatory protein 1-beta.  Monokine with inflammatory and chemokinetic properties.
- C-C motif chemokine 2: symbol CCL2; levels 0-1. C-C motif chemokine 2 / Monocyte chemoattractant protein 1.  Acts as a ligand for C-C chemokine receptor CCR2 (PubMed:9837883, PubMed:10587439, PubMed:10529171). Signals through binding and activation of CCR2 and induces a strong chemotactic response and mobilization of intracellular calcium ions (PubMed:9837883, PubMed:10587439).
- T-lymphocyte activation antigen: symbol CD80; levels 0-1. T-lymphocyte activation antigen CD80.  Involved in the costimulatory signal essential for T-lymphocyte activation.
- C-C chemokine receptor type 7: symbol CCR7; levels 0-1. C-C chemokine receptor type 7.  Is part of the GPCR family.  It has been shown to control the migration of memory T cells to inflamed tissues, as well as stimulate dendritic cell maturation [2].
- TANK-binding kinase 1: symbol TBK1; levels 0-1. Serine/threonine-protein kinase TBK1  Serine/threonine kinase that plays an essential role in regulating inflammatory responses to foreign agents. Following activation of toll-like receptors by viral or bacterial components, associates with TRAF3 and TANK and phosphorylates interferon regulatory factors (IRFs) IRF3 and IRF7 as well as DDX3X.
- TNF receptor-associated factor 6: symbol TRAF6; levels 0-1. TNF receptor-associated factor 6.  E3 ubiquitin ligase. Leads to the activation of NF-kappa-B and JUN. Adapter protein that seems to play a role in signal transduction initiated via TNF receptor, IL-1 receptor and IL-17 receptor.
- c-Jun N-terminal kinase: symbol JNK; levels 0-1. Mitogen-activated protein kinase 8 (MAPK8 / JNK1)  Serine/threonine-protein kinase involved in various processes such as cell proliferation, differentiation, migration, transformation and programmed cell death.
- Mitogen-activated protein kinase 11: symbol p38; levels 0-1. Mitogen-activated protein kinase 11.  Serine/threonine kinase which acts as an essential component of the MAP kinase signal transduction pathway. MAPK11 is one of the four p38 MAPKs which play an important role in the cascades of cellular responses evoked by extracellular stimuli such as proinflammatory cytokines or physical stress leading to direct activation of transcription factors.
- MAP kinase-interacting serine/threonine-protein kinase 1: symbol MNK1; levels 0-1. MAP kinase-interacting serine/threonine-protein kinase 1 (MKNK1).  May play a role in the response to environmental stress and cytokines.
- Suppressor of cytokine signaling 3: symbol SOCS3; levels 0-1. Suppressor of cytokine signaling 3.  SOCS3 is involved in negative regulation of cytokines that signal through the JAK/STAT pathway.
- AP-1 complex: symbol AP1; levels 0-1. AP-1 complex.  The AP complexes mediate both the recruitment of clathrin to membranes and the recognition of sorting signals within the cytosolic tails of transmembrane cargo molecules.
- Interleukin-6: symbol IL6; levels 0-1. Interleukin-6.  It is a potent inducer of the acute phase response. Plays an essential role in the final differentiation of B-cells into Ig-secreting cells Involved in lymphocyte and monocyte differentiation.
- Interleukin-1 receptor antagonist protein: symbol IL1Ra; levels 0-1. Interleukin-1 receptor antagonist protein.  Inhibits the activity of interleukin-1 by binding to receptor IL1R1 and preventing its association with the coreceptor IL1RAP for signaling. Has no interleukin-1 like activity.
- Extracellular signal-regulated kinase: symbol ERK; levels 0-1. Extracellular signal-regulated kinase (ERK) / Mitogen-activated protein kinase (MAPK)  Essential component of the MAP kinase signal transduction pathway. MAPK1/ERK2 and MAPK3/ERK1 are the 2 MAPKs which play an important role in the MAPK/ERK cascade. Cell growth, adhesion, survival and differentiation through the regulation of transcription, translation, cytoskeletal rearrangements.
- Peroxisome proliferator-activated receptor gamma: symbol PPARG; levels 0-1. Peroxisome proliferator-activated receptor gamma.  Nuclear receptor that binds peroxisome proliferators such as hypolipidemic drugs and fatty acids. Once activated by a ligand, the nuclear receptor binds to DNA specific PPAR response elements (PPRE) and modulates the transcription of its target genes. Acts as a critical regulator of gut homeostasis by suppressing NF-kappa-B-mediated proinflammatory responses.
- Lysine-specific demethylase 6B: symbol JMJD3; levels 0-1. Lysine-specific demethylase 6B (KDM6B).  Involved in inflammatory response by participating in macrophage differentiation in case of inflammation by regulating gene expression and macrophage differentiation (PubMed:17825402).
- Signal transducer and activator of transcription 6: symbol STAT6; levels 0-1. Signal transducer and activator of transcription 6.  Part of the STAT family. Involved in IL4 and IL3-mediated signaling.
- Suppressor of cytokine signaling 1: symbol SOCS1; levels 0-1. Suppressor of cytokine signaling 1.  Involved in negative regulation of cytokines that signal through the JAK/STAT3 pathway.
- Krueppel-like factor 4: symbol KLF4; levels 0-1. Krueppel-like factor 4.  Transcription factor; can act both as activator and as repressor.
- Interferon regulatory factor 4: symbol IRF4; levels 0-1. Interferon regulatory factor 4.  Transcriptional activator. Crucial controller of both IL-17 and IL-21 production.
- Transcription factor Maf: symbol cMaf; levels 0-1. Transcription factor Maf.  Acts as a transcriptional activator or repressor. Binds to the T-MARE (Maf response element) sites of lens-specific alpha- and beta-crystallin gene promoters.
- Arginase-1: symbol Arg1; levels 0-1. Arginase-1.  Key element of the urea cycle converting L-arginine to urea and L-ornithine. Functions in L-arginine homeostasis in nonhepatic tissues characterized by the competition between nitric oxide synthase (NOS) and arginase for the available intracellular substrate arginine. Arginine metabolism is a critical regulator of innate and adaptive immune responses.
- Cell surface glycoprotein CD200 receptor 1: symbol CD200R; levels 0-1. Cell surface glycoprotein CD200 receptor 1.  Inhibitory receptor for the CD200/OX2 cell surface glycoprotein. Limits inflammation by inhibiting the expression of proinflammatory molecules including TNF-alpha, interferons, and inducible nitric oxide synthase (iNOS) in response to selected stimuli.
- C-C motif chemokine 18: symbol CCL18; levels 0-1. C-C motif chemokine 18.  Attracts naive T-lymphocytes toward dendritic cells and activated macrophages in lymph nodes.
- C-C motif chemokine 17: symbol CCL17; levels 0-1. C-C motif chemokine 17.  Chemotactic factor for T-lymphocytes but not monocytes or granulocytes.
- C-C motif chemokine 22: symbol CCL22; levels 0-1. C-C motif chemokine 22.  Chemotactic for monocytes, dendritic cells and natural killer cells.
- Macrophage mannose receptor 1 MRC1: symbol CD206; levels 0-1. Macrophage mannose receptor 1 MRC1 (CD206).  Mediates the endocytosis of glycoproteins by macrophages.
- Interleukin-10: symbol IL10; levels 0-1. Interleukin-10, output  Regulatory cytokine. Has anti-inflammatory functions.
- Signal transducer and activator of transcription 3: symbol STAT3; levels 0-1. Signal transducer and activator of transcription 3  Signal transducer and transcription activator that mediates cellular responses to interleukins, KITLG/SCF, LEP and other growth factors by DNA/protein binding
- Transforming growth factor beta-1 proprotein: symbol TGFb; levels 0-1. Transforming growth factor beta-1 proprotein.  Regulates activation of macrophages.
- Scavenger receptor cysteine-rich type 1 protein M130: symbol CD163; levels 0-1. Scavenger receptor cysteine-rich type 1 protein M130.  Acute phase-regulated receptor involved in clearance and endocytosis of hemoglobin/haptoglobin complexes by macrophages and may thereby protect tissues from free hemoglobin-mediated oxidative damage.
- Cytosolic phospholipase A2: symbol cPLA2a; levels 0-1. Cytosolic phospholipase A2 (PLA2G4A)  Selectively hydrolyzes arachidonyl phospholipids in the sn-2 position releasing arachidonic acid. Together with its lysophospholipid activity, it is implicated in the initiation of the inflammatory response.
- Protaglandin E2: symbol PGE2; levels 0-1. Protaglandin E2 (PTGES2).  Isomerase that catalyzes the conversion of PGH2 into the more stable prostaglandin E2 (PGE2).
- Cytochrome c oxidase subunit 2: symbol COX2; levels 0-1. Cytochrome c oxidase subunit 2.  Component of the cytochrome c oxidase, the last enzyme in the mitochondrial electron transport chain which drives oxidative phosphorylation.
- Calcium (2+): symbol Ca2; levels 0-1. Calcium (2+).  Calcium ions (Ca2+) to communicate and drive intracellular processes often as a step in signal transduction. Ca2+ is important for cellular signalling, for once it enters the cytosol of the cytoplasm it exerts allosteric regulatory effects on many enzymes and proteins.
- Hepatocyte growth factor: symbol HGF_e; levels 0-1; fixed. Hepatocyte growth factor, external stimulus.   A growth factor that acts on several cell types and tissues.  Type: Stimuli  Genecard aliases: DFNB97, HGFR, RCCP2, MET, AUTS9, DA11
- Receptor tyrosine kinase: symbol cMET; levels 0-1. Receptor tyrosine kinase; hepatocyte growth factor receptor.  A single-pass transmembrane, disulfide-linked α/β heterodimer receptor. Ligand binding at the cell surface induces autophosphorylation of MET on its intracellular domain that provides docking sites for downstream signaling molecules.  Type: Receptor  Genecard aliases: DFNB97, HGFR, RCCP2, MET, AUTS9, DA11
- Phosphatidylinositol 3-kinase: symbol PI3K; levels 0-1. Phosphatidylinositol 3-kinase.  A complex containing the catalytic subunit PIK3C3.  Type: M1 and M2  Genecard aliases: PIK3CD, P110D, P110DELTA, IMD14A,  IMD14B, ROCHIS, IMD14, APDS
- Transforming growth factor beta-1: symbol TGFb_e; levels 0-1; fixed. Transforming growth factor beta-1, external stimulus.  The active subunit of TGFb-1 is the TGFb-1 proprotein.   Type: Stimuli
- Transforming growth factor receptor: symbol TGFR; levels 0-1. Transforming growth factor receptor. Consists of two transmembrane serine/threonine kinases, TGFR1 and TGFR2, and acts as a receptor for TGFb1, TGFb2 and TGFb3.   Type: Receptor
- SNAIL: levels 0-1. Transcription factor family, which consists of Snail1 (Snail), Snail2 (Slug) and Snail3 (Smuc).  Type: M2
- Vascular endothelial growth factor: symbol VEGF_e; levels 0-1; fixed. Vascular endothelial growth factor, external stimuli.  It is named due to its function in angiogenesis, and has been reported to have a role in the biological process of macrophage differentiation.  The node represents all VEGF growth factors: A, B, C, D, but mainly VEGFA. Also part of the family is PlGF.   Type: Stimuli
- Vascular endothelial growth factor receptor: symbol VEGFR; levels 0-1. Vascular endothelial growth factor receptor.   The node represents both VEGFR-1 and VEGFR-2. VEGFR-1/FLT is a tyrosine-protein kinase that acts as a cell-surface receptor for VEGFA, VEGFB and PlGF. VEGFR-2/KDR is a tyrosine-protein kinase that acts as a cell-surface receptor for VEGFA, VEGFC and VEGFD.  Type: Receptor  Plays an essential role in the regulation of angiogenesis, vascular development, vascular permeability, and embryonic hematopoiesis. Promotes proliferation, survival, migration and differentiation of endothelial cells. Promotes reorganization of the actin cytoskeleton
- Programmed cell death 1 ligand 1: symbol PDL1; levels 0-1. Programmed cell death 1 ligand 1.   As a ligand for the inhibitory receptor PDCD1/PD-1, modulates the activation threshold of T-cells and limits T-cell effector response.  Type: M2  Genecard aliases: CD274, PD-L1, B7H1, PDCD1LG1, PDCD1L1, HPD-L1
- Vascular endothelial growth factor: symbol VEGF; levels 0-1. Vascular endothelial growth factor.   Growth factor active in angiogenesis, vasculogenesis and endothelial cell growth.  Type: M2
- Insulin-like growth factor 1: symbol IGF1; levels 0-1. Insulin-like growth factor 1.  Induces the phosphorylation and activation of IGFR1, MAPK3/ERK1, MAPK1/ERK2 and AKT1.  Type: M2  Genecard aliases: IGF, MGF, IGF1A, IBP1

This is MacPol_2 (GINsim logical model, repository Karinaovedal/Master-thesis).



Tumor necrosis factor alpha, external stimuli. (part 1 of 2)